Text mining of the figure suggests these Homo sapiens genes: AR, CSH2, MYOZ1, CLSTN2, TIMP1

Caption: Synthetic pathway for the synthesis of EA analogues.
Paper: Inhibitory Effects of Ethacrynic Acid Analogues Lacking the α,β-Unsaturated Carbonyl Unit and para-Acylated Phenols on Human Cancer Cells. Zack E. Bryant, et al. Bioorg Med Chem Lett. ;21(3):912-915. PMC3057390, SF1
Pathway figure: Synthetic pathway for the synthesis of EA analogues
